ModelSEED model template for Gram-positive bacteria, version 7. Each reaction is followed by the functional roles that bring it into a model.

ATP + CO2 + NH3 <=> ADP + 2 H+ + Carbamoylphosphate (rxn00114; conditional)
  requires: Carbamate kinase (EC 2.7.2.2)
S-Adenosyl-L-methionine + H+ => CO2 + S-Adenosylmethioninamine (rxn00127; conditional)
  requires: S-adenosylmethionine decarboxylase proenzyme (EC 4.1.1.50), prokaryotic class 1A OR S-adenosylmethionine decarboxylase proenzyme (EC 4.1.1.50), eukaryotic OR S-adenosylmethionine decarboxylase proenzyme (EC 4.1.1.50), prokaryotic class 1B
Putrescine + S-Adenosylmethioninamine => H+ + 5-Methylthioadenosine + Spermidine (rxn01406; conditional)
  requires: Spermidine synthase (EC 2.5.1.16) OR (Spermidine synthase-like protein AND Spermidine synthase long (EC 2.5.1.16))
H2O + O2 + Spermidine => H2O2 + 4-Aminobutanal + 1,3-Propanediamine (rxn01401; conditional)
H2O + NADP + 4-Aminobutanal => NADPH + 2 H+ + GABA (rxn01459; conditional)
  requires: Aldehyde dehydrogenase (EC 1.2.1.3)
L-Arginine + GABA <=> Ornithine + 4-Guanidinobutanoate (rxn01461; conditional)
2-Oxoglutarate + Ornithine <=> L-Glutamate + L-Glutamate5-semialdehyde (rxn00467; conditional)
  requires: Ornithine aminotransferase (EC 2.6.1.13)
ATP + L-Glutamate => ADP + L-Glutamyl 5-phosphate (rxn00179; conditional)
  requires: Glutamate 5-kinase (EC 2.7.2.11)
NADPH + H+ + L-Glutamyl 5-phosphate => NADP + Phosphate + L-Glutamate5-semialdehyde (rxn02373; conditional)
  requires: Gamma-glutamyl phosphate reductase (EC 1.2.1.41)
H2O + NAD + Octopine <=> NADH + Pyruvate + L-Arginine + H+ (rxn00402; conditional)
H2O + L-Arginine => Ornithine + Urea (rxn00394; conditional)
  requires: Arginase (EC 3.5.3.1)
H2O + 2 H+ + Urea => CO2 + 2 NH3 (rxn00101; conditional)
  requires: (Urease alpha subunit (EC 3.5.1.5) AND Urease beta subunit (EC 3.5.1.5) AND Urease gamma subunit (EC 3.5.1.5)) OR Urease accessory protein UreG OR Urease accessory protein UreD OR Urease accessory protein UreF OR Urease accessory protein UreE
H2O + NADP + D-Nopaline <=> NADPH + 2-Oxoglutarate + L-Arginine + H+ (rxn00403; conditional)
H2O + L-Arginine => NH3 + Citrulline (rxn00395; conditional)
  requires: Arginine deiminase (EC 3.5.3.6)
Ornithine + Carbamoylphosphate => Phosphate + H+ + Citrulline (rxn01019; conditional)
  requires: Ornithine carbamoyltransferase (EC 2.1.3.3)
H2O + N-Acetylornithine <=> Acetate + Ornithine (rxn00469; conditional)
  requires: Acetylornithine deacetylase (EC 3.5.1.16) OR N-acetylornithine deacetylase (EC 3.5.1.16) OR N-acetyl-L-citrulline deacetylase OR Acetylornithine deacetylase/Succinyl-diaminopimelate desuccinylase and related deacylases
Ornithine + H+ => CO2 + Putrescine (rxn00470; conditional)
  requires: Ornithine decarboxylase (EC 4.1.1.17) OR Ornithine decarboxylase (EC 4.1.1.17), eukaryotic OR Pyridoxal 5-phosphate (PLP)-dependent ornithine decarboxylase (EC 4.1.1.17)
H2O + O2 + Putrescine => NH3 + H2O2 + 4-Aminobutanal (rxn00852; conditional)
H2O + NAD + 4-Aminobutanal => NADH + 2 H+ + GABA (rxn01851; conditional)
  requires: Aldehyde dehydrogenase (EC 1.2.1.3) OR 4-aminobutyraldehyde dehydrogenase (EC 1.2.1.19)
ATP + L-Histidine + GABA => PPi + AMP + 2 H+ + Homocarnosine (rxn01463; conditional)
H2O + Homocarnosine <=> L-Histidine + GABA (rxn01464; conditional)
ATP + Glycocyamine => ADP + H+ + Phosphoguanidinoacetate (rxn01877; conditional)
5-Aminopentanoate + Lipoate <=> D-Proline + Dihydrolipoate (rxn02029; conditional)
  requires: D-proline reductase, 23 kDa subunit (EC 1.21.4.1) AND D-proline reductase, 45 kDa subunit (EC 1.21.4.1) AND D-proline reductase, 26 kDa subunit (EC 1.21.4.1)
O2 + D-Proline => H2O2 + H+ + 1-Pyrroline-2-carboxylate (rxn02071; conditional)
  requires: D-amino-acid oxidase (EC 1.4.3.3)
NAD + L-Proline <=> NADH + 2 H+ + 1-Pyrroline-2-carboxylate (rxn00928; conditional)
NADP + L-Proline <=> NADPH + 2 H+ + 1-Pyrroline-2-carboxylate (rxn00930; conditional)
2-Oxo-5-aminovalerate <=> H2O + H+ + 1-Pyrroline-2-carboxylate (rxn02326; gapfilling)
NAD + trans-4-Hydroxy-L-proline <=> NADH + 2 H+ + 3-Hydroxy-L-1-pyrroline-5-carboxylate (rxn02356; conditional)
  requires: Pyrroline-5-carboxylate reductase (EC 1.5.1.2), ProG-like
NAD + trans-4-Hydroxy-L-proline <=> NADH + 2 H+ + 4-Oxoproline (rxn02355; conditional)
NADP + trans-4-Hydroxy-L-proline <=> NADPH + 2 H+ + 4-Oxoproline (rxn02357; conditional)
NADP + trans-4-Hydroxy-L-proline <=> NADPH + 2 H+ + 3-Hydroxy-L-1-pyrroline-5-carboxylate (rxn02358; conditional)
  requires: Pyrroline-5-carboxylate reductase (EC 1.5.1.2), ProG-like
trans-4-Hydroxy-L-proline <=> cis-4-Hydroxy-D-proline (rxn02360; conditional)
  requires: 4-hydroxyproline epimerase (EC 5.1.1.8)
O2 + cis-4-Hydroxy-D-proline => H2O2 + H+ + 1-Pyrroline-4-hydroxy-2-carboxylate (rxn02946; conditional)
  requires: D-amino-acid oxidase (EC 1.4.3.3)
NH3 + 2,5-Dioxopentanoate => H2O + H+ + 1-Pyrroline-4-hydroxy-2-carboxylate (rxn01635; conditional)
  requires: 1-pyrroline-4-hydroxy-2-carboxylate deaminase (EC 3.5.4.22)
FAD + trans-4-Hydroxy-L-proline <=> FADH2 + 3-Hydroxy-L-1-pyrroline-5-carboxylate (rxn02359; conditional)
trans-L-3-Hydroxyproline <=> H2O + 1-Pyrroline-2-carboxylate (rxn03037; conditional)
H2O + H+ + 3-Hydroxy-L-1-pyrroline-5-carboxylate <=> L-4-Hydroxyglutamatesemialdehyde (rxn03070; gapfilling)
NADH + 2 H+ + 4-Hydroxy-L-glutamate <=> H2O + NAD + L-4-Hydroxyglutamatesemialdehyde (rxn03424; conditional)
2 H2O + NAD + 3-Hydroxy-L-1-pyrroline-5-carboxylate <=> NADH + H+ + 4-Hydroxy-L-glutamate (rxn03071; conditional)
2 H2O + NADP + 3-Hydroxy-L-1-pyrroline-5-carboxylate <=> NADPH + H+ + 4-Hydroxy-L-glutamate (rxn03072; conditional)
D-Aspartate + 4-Hydroxy-2-oxoglutarate <=> Oxaloacetate + 4-Hydroxy-L-glutamate (rxn03426; conditional)
H2O + H+ + 1-Pyrroline-4-hydroxy-2-carboxylate <=> 2-Oxo-4-hydroxy-5-aminovalerate (rxn03073; gapfilling)
1-Pyrroline-4-hydroxy-2-carboxylate <=> H2O + Pyrrole-2-carboxylate (rxn03074; gapfilling)
Carbamoylphosphate + N-Acetylornithine => Phosphate + H+ + N-Acetyl-L-citrulline (rxn05012; conditional)
  requires: N-acetylornithine carbamoyltransferase (EC 2.1.3.9)
H2O + N-Acetyl-L-citrulline <=> Acetate + Citrulline (rxn15972; conditional)
  requires: Acetylornithine deacetylase (EC 3.5.1.16) OR N-acetylornithine deacetylase (EC 3.5.1.16) OR N-acetyl-L-citrulline deacetylase OR Acetylornithine deacetylase/Succinyl-diaminopimelate desuccinylase and related deacylases
H2O + N-Acetylputrescine <=> Acetate + Putrescine (rxn00857; conditional)
Acetyl-CoA + Putrescine => CoA + H+ + N-Acetylputrescine (rxn00855; conditional)
  requires: Spermidine N1-acetyltransferase (EC 2.3.1.57)
H2O + O2 + N-Acetylputrescine => NH3 + H2O2 + N4-Acetylaminobutanal (rxn02826; conditional)
H2O + NAD + N4-Acetylaminobutanal <=> NADH + 2 H+ + 4-Acetamidobutanoate (rxn03423; conditional)
Acetate + GABA <=> H2O + 4-Acetamidobutanoate (rxn01460; conditional)
H2O + 3 H+ + Allophanate => 2 CO2 + 2 NH3 (rxn00002; conditional)
  requires: Allophanate hydrolase 2 subunit 1 (EC 3.5.1.54) AND Allophanate hydrolase 2 subunit 2 (EC 3.5.1.54) AND Allophanate hydrolase (EC 3.5.1.54)
H2O + NAD + L-Glutamate5-semialdehyde => NADH + L-Glutamate + 2 H+ (rxn00183; conditional)
  requires: Delta-1-pyrroline-5-carboxylate dehydrogenase (EC 1.5.1.12) OR Delta-1-pyrroline-5-carboxylate dehydrogenase (EC 1.2.1.88)
Acetyl-CoA + L-Glutamate => CoA + H+ + N-Acetyl-L-glutamate (rxn00192; conditional)
  requires: N-acetylglutamate synthase (EC 2.3.1.1) OR Acetyltransferase, GNAT family (EC 2.3.1.1) OR Acetyltransferase, GNAT family OR Acetyltransferase, GNAT family (EC 2.3.1.-)
ATP + N-Acetyl-L-glutamate <=> ADP + n-acetylglutamyl-phosphate (rxn01917; conditional)
  requires: Acetylglutamate kinase (EC 2.7.2.8) OR N-acetylglutamate kinase (EC 2.7.2.8)
NADPH + H+ + n-acetylglutamyl-phosphate => NADP + Phosphate + 2-Acetamido-5-oxopentanoate (rxn02465; conditional)
  requires: N-acetyl-gamma-glutamyl-phosphate reductase (EC 1.2.1.38) OR N-succinyl-gamma-glutamyl-phosphate reductase
H2O + N-Succinyl-L-glutamate <=> L-Glutamate + Succinate (rxn00291; conditional)
  requires: Succinylglutamate desuccinylase (EC 3.5.1.96)
L-Glutamate + N-Acetylornithine <=> Ornithine + N-Acetyl-L-glutamate (rxn01636; conditional)
  requires: Glutamate N-acetyltransferase (EC 2.3.1.35)
Ornithine => NH3 + L-Proline (rxn00471; conditional)
  requires: Ornithine cyclodeaminase (EC 4.3.1.12) OR Ornithine cyclodeaminase-like protein
O2 + 2-Oxoglutarate + L-Proline => CO2 + Succinate + trans-4-Hydroxy-L-proline (rxn00932; conditional)
  requires: Peptidyl prolyl 4-hydroxylase, alpha subunit (EC 1.14.11.2) OR Similar to eukaryotic Peptidyl prolyl 4-hydroxylase, alpha subunit (EC 1.14.11.2)
ATP + L-Arginine => ADP + H+ + Phosphoarginine (rxn00396; conditional)
NADPH + O2 + L-Arginine + H+ => H2O + NADP + N-(omega)-Hydroxyarginine (rxn00400; conditional)
  requires: Nitric oxide synthase oxygenase (EC 1.-.-.-)
NADPH + 2 O2 + 2 N-(omega)-Hydroxyarginine => 2 H2O + NADP + H+ + 2 Citrulline + 2 NO (rxn14091; conditional)
O2 + L-Arginine => H2O + CO2 + 4-Guanidinobutanamide (rxn00401; conditional)
H2O + 4-Guanidinobutanamide => NH3 + 4-Guanidinobutanoate (rxn02275; conditional)
  requires: Aliphatic amidase amiE (EC 3.5.1.4)
H2O + 4-Guanidinobutanoate <=> Urea + GABA (rxn01462; conditional)
  requires: guanidinobutyrase (EC 3.5.3.7)
ATP + Urea + H2CO3 => ADP + Phosphate + H+ + Allophanate (rxn00560; conditional)
L-Arginine + H+ => CO2 + Agmatine (rxn00405; conditional)
  requires: Arginine decarboxylase, catabolic (EC 4.1.1.19) OR Biosynthetic arginine decarboxylase (EC 4.1.1.19) OR Arginine decarboxylase (EC 4.1.1.19)
H2O + Agmatine => Urea + Putrescine (rxn00858; conditional)
  requires: Agmatinase (EC 3.5.3.11)
2-Oxoglutarate + Putrescine <=> L-Glutamate + 4-Aminobutanal (rxn00856; conditional)
  requires: Putrescine aminotransferase (EC 2.6.1.82)
ATP + L-Glutamate + Putrescine => ADP + Phosphate + H+ + gamma-L-Glutamylputrescine (rxn05123; conditional)
  requires: Gamma-glutamyl-putrescine synthetase (EC 6.3.1.11)
H2O + O2 + gamma-L-Glutamylputrescine => NH3 + H2O2 + gamma-glutamyl-gamma-butyraldehyde (rxn05124; conditional)
  requires: Gamma-glutamyl-putrescine oxidase (EC1.4.3.-)
H2O + NAD + gamma-glutamyl-gamma-butyraldehyde => NADH + 2 H+ + gamma-Glutamyl-GABA (rxn05126; conditional)
  requires: Gamma-glutamyl-aminobutyraldehyde dehydrogenase (EC 1.2.1.-)
H2O + gamma-Glutamyl-GABA <=> L-Glutamate + GABA (rxn05128; conditional)
  requires: Gamma-glutamyl-GABA hydrolase (EC 3.5.1.94)
2-Oxoglutarate + N-Acetylornithine <=> L-Glutamate + 2-Acetamido-5-oxopentanoate (rxn01637; conditional)
  requires: Acetylornithine aminotransferase (EC 2.6.1.11) OR Acetylornithine aminotransferase 1 (EC 2.6.1.11) OR N-acetylornithine aminotransferase (EC 2.6.1.11)
2-Oxoglutarate + N2-Succinyl-L-ornithine <=> L-Glutamate + N-Succinyl-L-glutamate 5-semialdehyde (rxn02944; conditional)
  requires: Succinylornithine transaminase (EC 2.6.1.81)
H2O + NAD + N-Succinyl-L-glutamate 5-semialdehyde => NADH + 2 H+ + N-Succinyl-L-glutamate (rxn03422; conditional)
  requires: Succinylglutamic semialdehyde dehydrogenase (EC 1.2.1.71)
L-Arginine + Succinyl-CoA => CoA + H+ + N2-Succinyl-L-arginine (rxn00601; conditional)
  requires: Arginine N-succinyltransferase, alpha subunit (EC 2.3.1.109) AND Arginine N-succinyltransferase (EC 2.3.1.109) AND Arginine N-succinyltransferase, beta subunit (EC 2.3.1.109)
2 H2O + 2 H+ + N2-Succinyl-L-arginine => CO2 + 2 NH3 + N2-Succinyl-L-ornithine (rxn02927; conditional)
  requires: Succinylarginine dihydrolase (EC 3.5.3.23)
H+ + Carbamoylphosphate + N2-Succinyl-L-ornithine => Phosphate + N-Succinyl-L-citrulline (rxn14372; conditional)
  requires: N-succinylornithine carbamoyltransferase (EC 2.1.3.11)
H2O + 2 H+ + N-Carbamoylputrescine => CO2 + NH3 + Putrescine (rxn00853; conditional)
  requires: N-carbamoylputrescine amidase (3.5.1.53) OR N-carbamoylputrescine amidase (EC 3.5.1.53)
Pyruvate + Putrescine <=> L-Alanine + 4-Aminobutanal (rxn14077; conditional)
Pyruvate + L-Arginine <=> L-Alanine + 2-Oxo-5-guanidinopentanoate (rxn11731; conditional)
H+ + 2-Oxo-5-guanidinopentanoate => CO2 + 4-Guanidinobutanal (rxn02274; conditional)
H2O + NAD + 4-Guanidinobutanal <=> NADH + 2 H+ + 4-Guanidinobutanoate (rxn02273; conditional)
NAD + L-Proline <=> NADH + 2 H+ + 1-Pyrroline-5-carboxylate (rxn00929; conditional)
  requires: Pyrroline-5-carboxylate reductase (EC 1.5.1.2), ProG-like OR Pyrroline-5-carboxylate reductase (EC 1.5.1.2)
L-Proline <=> D-Proline (rxn00933; conditional)
  requires: Proline racemase (EC 5.1.1.4)
NADP + L-Proline <=> NADPH + 2 H+ + 1-Pyrroline-5-carboxylate (rxn00931; conditional)
  requires: Pyrroline-5-carboxylate reductase (EC 1.5.1.2), ProG-like OR Pyrroline-5-carboxylate reductase (EC 1.5.1.2) OR Late competence protein ComER, proline oxidase (EC 1.5.1.2)
H2O + Agmatine => NH3 + N-Carbamoylputrescine (rxn01029; conditional)
  requires: Agmatine deiminase (EC 3.5.3.12)
H2O + 2 H+ + N-Carbamoylsarcosine => CO2 + NH3 + Sarcosine (rxn01140; conditional)
Agmatine + 4-Coumaroyl-CoA => CoA + H+ + N-(4-Guanidinobutyl)-4-hydroxycinnamide (rxn01183; conditional)
ATP + Creatine => ADP + H+ + Phosphocreatine (rxn01371; conditional)
Phosphocreatine => Phosphate + Creatinine (rxn05129; spontaneous)
H2O + Creatinine <=> Creatine (rxn01374; conditional)
Spermidine + S-Adenosylmethioninamine => H+ + 5-Methylthioadenosine + Spermine (rxn02061; conditional)
  requires: Spermine synthase (EC 2.5.1.22)
H2O + O2 + Spermine => H2O2 + Spermidine + 3-Aminopropanal (rxn13388; conditional)
  requires: spermine oxidase (EC 1.5.3.16)
H2O + H+ + Creatinine <=> NH3 + N-Methylhydantoin (rxn02090; conditional)
  requires: Cytosine deaminase (EC 3.5.4.1)
2 H2O + ATP + N-Methylhydantoin => ADP + Phosphate + 2 H+ + N-Carbamoylsarcosine (rxn02281; conditional)
  requires: N-methylhydantoinase B (EC 3.5.2.14) OR N-methylhydantoinase A (EC 3.5.2.14)
L-Glutamate5-semialdehyde => H2O + H+ + 1-Pyrroline-5-carboxylate (rxn02374; spontaneous)
FAD + L-Proline <=> FADH2 + 1-Pyrroline-5-carboxylate (rxn09188; conditional)
  requires: Proline dehydrogenase (EC 1.5.99.8) (Proline oxidase) OR Proline dehydrogenase (EC 1.5.5.2)
H2O + NADP + gamma-glutamyl-gamma-butyraldehyde => NADPH + 2 H+ + gamma-Glutamyl-GABA (rxn05127; conditional)
  requires: Gamma-glutamyl-aminobutyraldehyde dehydrogenase (EC 1.2.1.-)
NADPH + H+ + Putrescine + L-Aspartate4-semialdehyde <=> H2O + NADP + Carboxyspermidine (rxn15947; conditional)
  requires: carboxynorspermidine synthase (EC 1.5.1.43) AND Carboxynorspermidine dehydrogenase, putative (EC 1.1.1.-)
H+ + Carboxyspermidine => CO2 + Spermidine (rxn15949; conditional)
  requires: Carboxynorspermidine decarboxylase (EC 4.1.1.96)

Name of this pathway: Arginine and proline metabolism